One subsystem of OptFlux repository model iYali4, a genome-scale metabolic model of Yarrowia lipolytica CLIB122: 7 reactions.

1. phosphatidate transport, ER membrane-vacuolar membrane
   phosphatidate [endoplasmic reticulum membrane] ⇌ phosphatidate [vacuolar membrane]

2. 1-phosphatidyl-1D-myo-inositol transport, ER membrane-vacuolar membrane
   1-phosphatidyl-1D-myo-inositol [endoplasmic reticulum membrane] ⇌ 1-phosphatidyl-1D-myo-inositol [vacuolar membrane]

3. phosphatidyl-L-serine transport, ER membrane-vacuolar membrane
   phosphatidyl-L-serine_C8H11NO10PR2 [endoplasmic reticulum membrane] ⇌ phosphatidyl-L-serine_C8H11NO10PR2 [vacuolar membrane]

4. phosphatidylethanolamine transport, vacuolar membrane-ER membrane
   phosphatidylethanolamine_C7H12NO8PR2 [vacuolar membrane] ⇌ phosphatidylethanolamine_C7H12NO8PR2 [endoplasmic reticulum membrane]

5. 1-phosphatidyl-1D-myo-inositol 3-phosphate transport, vacuolar membrane-ER membrane
   1-phosphatidyl-1D-myo-inositol 3-phosphate [vacuolar membrane] ⇌ 1-phosphatidyl-1D-myo-inositol 3-phosphate [endoplasmic reticulum membrane]

6. 1-phosphatidyl-1D-myo-inositol 3-phosphate transport, vacuolar membrane-Golgi membrane
   1-phosphatidyl-1D-myo-inositol 3-phosphate [vacuolar membrane] ⇌ 1-phosphatidyl-1D-myo-inositol 3-phosphate [Golgi membrane]

7. 1-phosphatidyl-1D-myo-inositol 3,5-bisphosphate transport, vacuolar membrane-cell envelope
   1-phosphatidyl-1D-myo-inositol 3,5-bisphosphate [vacuolar membrane] ⇌ 1-phosphatidyl-1D-myo-inositol 3,5-bisphosphate [cell envelope]

Subsystem: Transport, ER membrane to vacuolar membrane